iAF1260b: Methylglyoxal Metabolism
Organism: Escherichia coli str. K-12 substr. MG1655
8 reactions and 8 genes.
The model file names no subsystems; reactions are grouped by the subsystem or pathway that their identifiers have in BiGG, VMH, KEGG or MetaCyc, so a group may be only a fragment of its pathway.

- Aminoacetone + H2O + O2 → Hydrogen peroxide + Methylglyoxal + Ammonium in the cytosol. Aminoacetone:oxygen oxidoreductase(deaminating)(flavin-containing) (EC 1.4.3.4, 1.4.3.21, 1.4.3.6), no gene assigned.
- H+ + Methylglyoxal + NADPH → Acetol cytosol + NADP+ in the cytosol. Aldose reductase (methylglyoxal) (EC 1.1.1.-), encoded by gpr [b3001] or yeaE [b1781] or dkgA [b3012] or dkgB [b0207].
- H2O + Methylglyoxal → H+ + D-Lactate in the cytosol. Glyoxalase III (EC 4.2.1.130), no gene assigned.
- H+ + Methylglyoxal + NADH → D-Lactaldehyde + NAD+ in the cytosol. D-Lactaldehyde:NAD+ 1-oxidoreductase (EC 1.1.1.79, 1.1.1.78), encoded by gldA [b3945].
- H+ + D-Lactaldehyde + NADH ⇌ (R)-Propane-1,2-diol + NAD+ in the cytosol. Lacaldehyde reductase (R-propane-1,2-diol forming) (EC 1.1.1.77), no gene assigned.
- Reduced glutathione + Methylglyoxal → (R)-S-Lactoylglutathione in the cytosol. Lactoylglutathione lyase (EC 4.4.1.5), encoded by gloA [b1651].
- H2O + (R)-S-Lactoylglutathione → Reduced glutathione + H+ + D-Lactate in the cytosol. Hydroxyacylglutathione hydrolase (EC 3.1.2.6), encoded by gloB [b0212].
- Dihydroxyacetone phosphate → Methylglyoxal + Phosphate in the cytosol. Methylglyoxal synthase (EC 4.2.3.3), encoded by mgsA [b0963].